A lipid-related gene of Rattus norvegicus (LIPID MAPS Proteome Database).

EC Number: 3.1.3.4
Summary: hydrolyzes phosphatidic acid and lysophosphatidic acid; may mediate surfactant phospholipid secretion in alveolar type II cells, and cell growth during lung development and injury [RGD, Feb 2006]
KEGG pathways: Ether lipid metabolism; Fat digestion and absorption; Fc gamma R-mediated phagocytosis; Glycerolipid metabolism; Glycerophospholipid metabolism; Metabolic pathways; Sphingolipid metabolism; Triacylglycerol biosynthesis
GO function: phosphatidate phosphatase activity (IEA)
GO process: lipid metabolic process (IEA)
GO component: plasma membrane (IEA)
Domains: Lipid phosphate phosphohydrolase 1; Phosphatidic acid phosphatase type 2/haloperoxidase

The entry described above is Ppap2a, phosphatidic acid phosphatase type 2A (Rattus norvegicus).